Reaction: Reduced acceptor (MNXM1102419) + 3-Oxo-Delta4-steroid (MNXM735200) = 3-Oxo-5alpha-steroid (MNXM725951) + Acceptor (MNXM8975)
Not balanced or not checked.
Compounds:
- Reduced acceptor (MNXM1102419; keggC:C00030)
- 3-Oxo-Delta4-steroid (MNXM735200; keggC:C00619), C19H28O, charge 0, SMILES CC12CCCC1C1CCC3=CC(=O)CCC3(C)C1CC2
- 3-Oxo-5alpha-steroid (MNXM725951; keggC:C02940), C19H30O, charge 0, SMILES CC12CCCC1C1CC[C@H]3CC(=O)CCC3(C)C1CC2
- Acceptor (MNXM8975; keggC:C00028)

The same reaction in each source database:
- KEGG: 3-Oxo-5alpha-steroid + Acceptor <=> 3-Oxo-Delta4-steroid + Reduced acceptor

Names: 3-oxo-5alpha-steroid:(acceptor) delta4-oxidoreductase; 3-oxo-5alpha-steroid 4-dehydrogenase (acceptor)
EC numbers: 1.3.99.5 (3-oxo-5alpha-steroid 4-dehydrogenase (acceptor))
Source identifiers: KEGG R02643
MetaNetX MNXR107638
